Regulon: IscR regulon
Organism: Aeromonas hydrophila subsp. hydrophila ATCC 7966
Source: RegPrecise 3
Regulator type: Transcription factor
Regulation mode: activator (repressor)
Size: 8 genes in 2 operons
Method: comparative genomics reconstruction; positions are relative to the first gene's start codon
Biological process: Iron-sulfur cluster biogenesis
Effector: Iron-sulfur cluster redox state
Regulator family: Rrf2
Regulator locus tag: AHA_1746
Regulog: IscR - Psychromonadaceae/Aeromonadales

Regulated operons:
- erpA. Site: ATACTTGAACTGAATGGTCGGGTAT at -24 (score 6.6). Genes: erpA (AHA_3517): ErpA, essential respiratory protein A / probable iron binding protein from the HesB_IscA_SufA family.
- iscR-iscS-iscU-iscA-hscB-hscA-fdx. Site: ATACTTGACTGATTTAGTCGGGTAT at -70 (score 7.5). Genes: iscR (AHA_1746): Iron-sulfur cluster regulator IscR; iscS (AHA_1747): Cysteine desulfurase (EC 2.8.1.7), IscS subfamily; iscU (AHA_1748): Iron-sulfur cluster assembly scaffold protein IscU; iscA (AHA_1749): Iron binding protein IscA for iron-sulfur cluster assembly; hscB (AHA_1750): Chaperone protein HscB; hscA (AHA_1751): Chaperone protein HscA; fdx (AHA_1752): ferredoxin, 2Fe-2S type, ISC system.
